MNXR174821: ATP phosphohydrolase (disaccharide-importing)

Reaction: mediose (MNXM19261) [side 1] + H(+) (MNXM1) [side 1] + ADP (MNXM40333) [side 1] + phosphate (MNXM9) [side 1] = mediose (MNXM19261) [side 2] + ATP (MNXM3) [side 1] + H2O (WATER) [side 1]
Mass and charge balanced. Transport between compartments.
Compounds:
- mediose (MNXM19261; metacycM:CPD-12464), C24H42O21, charge 0, SMILES OC[C@H]1O[C@H](OC[C@H]2O[C@H](O[C@]3(CO)O[C@H](CO)[C@@H](O)[C@@H]3O)[C@H](O)[C@@H](O)[C@@H]2O[C@H]2O[C@H](CO)[C@H](O)[C@H](O)[C@H]2O)[C@H](O)[C@@H](O)[C@H]1O
- H(+) (MNXM1; mnx:PROTON), H, charge 1, SMILES [H+]
- ADP (MNXM40333; chebi:456216), C10H12N5O10P2, charge -3, SMILES NC1=NC=NC2=C1N=CN2[C@@H]1O[C@H](COP(=O)([O-])OP(=O)([O-])[O-])[C@@H](O)[C@H]1O
- phosphate (MNXM9; chebi:43474), HO4P, charge -2, SMILES [H]OP(=O)([O-])[O-]
- ATP (MNXM3; chebi:30616), C10H12N5O13P3, charge -4, SMILES NC1=NC=NC2=C1N=CN2[C@@H]1O[C@H](COP(=O)([O-])OP(=O)([O-])OP(=O)([O-])[O-])[C@@H](O)[C@H]1O
- H2O (WATER; mnx:WATER), H2O, charge 0, SMILES [H]O[H]
EC numbers: 3.6.3.18 (Transferred entry: 7.5.2.2)

The same reaction in each source database:
- ModelSEED rxn18501 (ATP phosphohydrolase (disaccharide-importing); 3.6.3.18-RXN.ce.metaexp.CPD-12464_CPD-12464; oligosaccharide-transporting ATPase): H2O [inside] + ATP [inside] + mediose [outside] = ADP [inside] + Phosphate [inside] + H+ [inside] + mediose [inside]
